LPS lipid A biosynthesis in Nitrobacter hamburgensis (strain DSM 10229 / NCIMB 13809 / X14)

Class: Bacterial outer membrane biogenesis

Member: Bifunctional protein GlmU, gene glmU (Nham_1784), UniProt Q1QME9, EC 2.7.7.23, 2.3.1.157
  alpha-D-glucosamine 1-phosphate + acetyl-CoA = N-acetyl-alpha-D-glucosamine 1-phosphate + CoA + H(+) [RHEA:13725]
  N-acetyl-alpha-D-glucosamine 1-phosphate + UTP + H(+) = UDP-N-acetyl-alpha-D-glucosamine + diphosphate [RHEA:13509]
  Cofactors: Mg(2+)
  Location: Cytoplasm
  Evidence for the pathway: by sequence model
Member: Lipid-A-disaccharide synthase, gene lpxB (Nham_1707), UniProt Q1QMM4, EC 2.4.1.182
  a lipid X + a UDP-2-N,3-O-bis[(3R)-3-hydroxyacyl]-alpha-D-glucosamine = a lipid A disaccharide + UDP + H(+) [RHEA:67828]
  Evidence for the pathway: by sequence model
Member: UDP-3-O-acylglucosamine N-acyltransferase, gene lpxD (Nham_1703), UniProt Q1QMM8, EC 2.3.1.191
  a UDP-3-O-[(3R)-3-hydroxyacyl]-alpha-D-glucosamine + a (3R)-hydroxyacyl-[ACP] = a UDP-2-N,3-O-bis[(3R)-3-hydroxyacyl]-alpha-D-glucosamine + holo-[ACP] + H(+) [RHEA:53836]
  Function: Catalyzes the N-acylation of UDP-3-O-acylglucosamine using 3-hydroxyacyl-ACP as the acyl donor. Is involved in the biosynthesis of lipid A, a phosphorylated glycolipid that anchors the lipopolysaccharide to the outer membrane of the cell.
  Evidence for the pathway: by sequence model
